Increase, Oxidative Stress leads to Down Regulation, Gulcose-6-phosphate dehydrogenase
Key event relationship 3324, AOP-Wiki
Upstream event: Increase, Oxidative Stress
Downstream event: Down Regulation, Gulcose-6-phosphate dehydrogenase

Part of:
- Oxidation of iron in hemoglobin leading to hematotoxicity (AOP 31)